Pathway: polyunsaturated fatty acid biosynthesis
Organism: Danio rerio (Zebrafish) (Brachydanio rerio)

Class: Lipid metabolism

Member: Acyl-CoA 6-desaturase, gene fads2, UniProt Q9DEX7, EC 1.14.19.3, 1.14.19.44
  (9Z,12Z)-octadecadienoyl-CoA + 2 Fe(II)-[cytochrome b5] + O2 + 2 H(+) => (6Z,9Z,12Z)-octadecatrienoyl-CoA + 2 Fe(III)-[cytochrome b5] + 2 H2O [RHEA:47140] PMID:11724940
  (9Z,12Z,15Z)-octadecatrienoyl-CoA + 2 Fe(II)-[cytochrome b5] + O2 + 2 H(+) => (6Z,9Z,12Z,15Z)-octadecatetraenoyl-CoA + 2 Fe(III)-[cytochrome b5] + 2 H2O [RHEA:47144] PMID:11724940
  (8Z,11Z,14Z,17Z)-eicosatetraenoyl-CoA + 2 Fe(II)-[cytochrome b5] + O2 + 2 H(+) => (5Z,8Z,11Z,14Z,17Z)-eicosapentaenoyl-CoA + 2 Fe(III)-[cytochrome b5] + 2 H2O [RHEA:46420] PMID:11724940
  (8Z,11Z,14Z)-eicosatrienoyl-CoA + 2 Fe(II)-[cytochrome b5] + O2 + 2 H(+) => (5Z,8Z,11Z,14Z)-eicosatetraenoyl-CoA + 2 Fe(III)-[cytochrome b5] + 2 H2O [RHEA:46424] PMID:11724940
  Location: Endoplasmic reticulum membrane; Multi-pass membrane protein
  Evidence for the pathway: curator inference (PMID:11724940)
